Relations of Homo sapiens NIPSNAP2 in Comparative Toxicogenomics Database, through Pathway Commons
This database curates links between chemicals and genes. Its gene-to-gene pairs are inferred by rule, often only because both genes are linked to the same chemical, so the cited papers may not show a direct effect.

NIPSNAP2 has its expression controlled by PPARA [PMID 19710929]; TP53 [PMID 15016801].
NIPSNAP2 is affected by 5-fluorouracil; Aflatoxin B2 alpha [PMID 30157460]; N(alpha)-methyl-L-tryptophan [PMID 31054353]; aflatoxin B1 [PMID 27153756]; aristolochic acid A [PMID 33212167]; benzo[a]pyrene [PMID 27901495]; cadmium atom [PMID 23369406]; cadmium dichloride [PMID 24527689]; cobalt dichloride [PMID 19320972, 19376846]; copper(II) sulfate [PMID 19549813]; cyclosporin A [PMID 25562108, 27989131]; dicrotophos [PMID 28302478]; doxorubicin [PMID 29803840]; ethyl methanesulfonate [PMID 23649840]; formaldehyde [PMID 23649840]; ivermectin [PMID 32959892]; methyl methanesulfonate [PMID 23649840]; pirinixic acid [PMID 19710929]; sodium dodecyl sulfate [PMID 31734321]; temozolomide [PMID 31758290]; urethane [PMID 28818685]; valproic acid [PMID 23179753, 24935251, 25192806, 25979313, 28001369, 29154799].